MNXR131872: trypsin

Reaction: Glu-Gly-Arg + 4-nitroaniline = Glu-Gly-Arg-p-nitroanilide + H2O
Not balanced or not checked.
EC numbers: 3.4.21.4 (trypsin)

The same reaction in each source database:
- SABIO-RK 13237: H2O + Glu-Gly-Arg-p-nitroanilide = 4-Nitroaniline + Glu-Gly-Arg
